# PdxR regulon

Organism: Listeria innocua Clip11262
Source: RegPrecise 3
Regulator type: Transcription factor
Size: 3 genes in 2 operons
Method: comparative genomics reconstruction; positions are relative to the first gene's start codon

Regulated operons:
- pdxS-pdxT. Site: AATTGGATG-(10)-CATCCAATT at -105 (score 10.4). Genes: pdxS (lin2205): Pyridoxine biosynthesis glutamine amidotransferase, synthase subunit (EC 2.4.2.-); pdxT (lin2206): Pyridoxine biosynthesis glutamine amidotransferase, glutaminase subunit (EC 2.4.2.-).
- pdxR. Site: AATTGGATG-(10)-CATCCAATT at -46 (score 10.4). Genes: pdxR (lin2204): Predicted transcriptional regulator of pyridoxine metabolism, GntR family.

Biological process: Pyridoxine biosynthesis
Effector: Pyridoxal-5-phosphate
Regulator family: GntR/MocR
Regulator locus tag: lin2204
Regulog: PdxR - Listeriaceae
